SIX2: pathway-derived functional interactions
Reactome functional interaction network. Organism: Homo sapiens.

- SIX2 is acted on by [expression control] CTBP2, EP300, SUZ12.